Curated chemical-gene interactions, Comparative Toxicogenomics Database
Organism: organism not stated

Interactions in context:
- the compound results in increased activity of [ABCC9 protein binds to KCNJ8 protein] (PMID 27890915)

Compound: N-(1-methylethyl)-1,1,2-trimethylpropylamine (MeSH C502260)
